RNASE-II-SUBSTRATE-WITH-NO-POLY-A-TAIL (cpd28049) in ModelSEED biochemistry

Synonyms: RNase II substrate with no poly-A tail

MetaCyc RNASE-II-SUBSTRATE-WITH-NO-POLY-A-TAIL

Formed in:
- RNASE-II-POLY-A-SUBSTRATE-MRNA <=> AMP + RNASE-II-SUBSTRATE-WITH-NO-POLY-A-TAIL (rxn26421, EC 3.1.13.1)
- H2O + RNASE-II-POLY-A-SUBSTRATE-MRNA <=> AMP + RNASE-II-SUBSTRATE-WITH-NO-POLY-A-TAIL (rxn43021)